GNE-616
Type: synthetic organic

Targets:
- Nav1.1 [SCN1A] (channel blocker, inhibition; pKd 6.0; human; PMID 30943032)
- Nav1.2 [SCN2A] (channel blocker, inhibition; pKd 7.9; human; PMID 30943032)
- Nav1.3 [SCN3A] (channel blocker, inhibition; pKd 6.0; human; PMID 30943032)
- Nav1.4 [SCN4A] (channel blocker, inhibition; pKd 6.0; human; PMID 30943032)
- Nav1.5 [SCN5A] (channel blocker, inhibition; pKd 6.0; human; PMID 30943032)
- Nav1.6 [SCN8A] (channel blocker, inhibition; pKd 7.5; human; PMID 30943032)
- Nav1.7 [Scn9a] (channel blocker, inhibition; pKd 7.5; rat; PMID 30943032)
- Nav1.7 [SCN9A] (channel blocker, inhibition, selective; pKd 9.4; human; PMID 30943032)
- Nav1.7 [SCN9A] (channel blocker, inhibition, selective; pKi 9.1; human; PMID 30943032)